Acequinocyl: biotransformation pathway (enviPath, EAWAG-SOIL)

In the studied soils, acequinocyl was rapidly degraded. The DT50 values at 20°C ranged between 1.1 and 2.8 days. The DT50 value at 10°C (for a Clay loam soil was a bit higher (1.9 days) compared to the DT50 for the same soil at 20°C (1.0 days). In the studied non-sterile soils, acequinocyl was rapidly degraded. The major metabolite in soil extracts was R1 presumably formed by hydrolysis of the parent molecule. The maximum concentrations at any time point during the study in which R1 was determined in all treatments varied between 15.6 – 33.8% a.r. The second major metabolite was AKM-18, formed by the oxidation of R1. The maximum during the study was 13.4% a.r. in sand after 4 days, 21.9% a.r. in clay loam at 20°C after 2 days and 43.4% a.r. in clay loam at 20°C after 2 days. In sandy loam and silt loam, AKM-18 was not a major metabolite. The major degradation product overall was CO2. It is assumed that microbial action plays an important role in the degradation of acequinocyl, since R1 and AKM-18 were formed much more slowly in sterile soil, where CO2 was not formed at all.

Transformation steps:
1. CCCCCCCCCCCCC1=C(C(=O)C2=C(C=CC=C2)C1=O)OC(=O)C => CCCCCCCCCCCCC1=C(C(=O)C2=C(C=CC=C2)C1=O)O; rule bt0024-2218 SMIRKS [#6:2]-[#8:1]-[#6:6](-[#1,#6:3])=[O:7]>>[H][#8]-[#6:2].[#8-:1]-[#6:6](-[#1,#6:3])=[O:7]
2. CCCCCCCCCCCCC1=C(C(=O)C2=C(C=CC=C2)C1=O)O => CCCCCCCCCCCCC(=O)C(=O)C1=C(C=CC=C1)C(=O)O
3. CCCCCCCCCCCCC1=C(C(=O)C2=C(C=CC=C2)C1=O)O => C(CCC1=C(C(=O)C2=C(C=CC=C2)C1=O)O)CCC(=O)O
4. CCCCCCCCCCCCC(=O)C(=O)C1=C(C=CC=C1)C(=O)O => CBAA (C1=CC(=C(C=C1)C(=O)O)C(=O)C(=O)O)
5. C(CCC1=C(C(=O)C2=C(C=CC=C2)C1=O)O)CCC(=O)O => C1=CC2=C(C=C1)C(=O)C(=C(CCCC(=O)O)C2=O)O
6. CBAA (C1=CC(=C(C=C1)C(=O)O)C(=O)C(=O)O) => Phthalic acid (C1=CC(=C(C=C1)C(=O)O)C(=O)O); rule bt0082-2982 SMIRKS [#6:6]-[#6:5](=[O:7])-[#6](-[#8-:2])=O>>[#6:6]-[#6:5](-[#8-:2])=[O:7]
7. C1=CC2=C(C=C1)C(=O)C(=C(CCCC(=O)O)C2=O)O => C1=CC2=C(C=C1)C(=O)C(=C(CC(=O)O)C2=O)O
8. Phthalic acid (C1=CC(=C(C=C1)C(=O)O)C(=O)O) => CO2 (C(=O)=O)
9. C1=CC2=C(C=C1)C(=O)C(=C(CC(=O)O)C2=O)O => CO2 (C(=O)=O)